EC 2.7.11.13: protein kinase C (BRENDA) (part 3 of 10)
Inhibitors (-) in Homo sapiens: N-methyl-N'-[3-(pyridin-4-yl)-2,6-naphthyridin-1-yl]ethane-1,2-diamine [van Eis 2011]; N-methyl-N-[3-(pyridin-4-yl)-2,6-naphthyridin-1-yl]ethane-1,2-diamine [van Eis 2011]; N-[2-(pyridin-4-yl)pyrido[3,4-d]pyrimidin-4-yl]ethane-1,2-diamine [van Eis 2011]; N-[3-(pyridin-4-yl)-2,6-naphthyridin-1-yl]ethane-1,2-diamine [van Eis 2011]; N-[3-(pyridin-4-yl)-2,6-naphthyridin-1-yl]propane-1,3-diamine [van Eis 2011]; N-[3-(pyridin-4-yl)-2,7-naphthyridin-1-yl]ethane-1,2-diamine [van Eis 2011]; N-[3-(pyridin-4-yl)isoquinolin-1-yl]ethane-1,2-diamine [van Eis 2011]; N-[7-(pyridin-4-yl)-1,6-naphthyridin-5-yl]ethane-1,2-diamine [van Eis 2011]; N-[7-(pyridin-4-yl)isoquinolin-5-yl]ethane-1,2-diamine [van Eis 2011]; N1-(3-[2-(propan-2-ylamino)pyridin-4-yl]-2,6-naphthyridin-1-yl)-2-methylpropane-1,2-diamine [van Eis 2011]; N1-[3-(2-aminopyridin-4-yl)-2,6-naphthyridin-1-yl]-2-methylpropane-1,2-diamine [van Eis 2011]; N1-[3-(3-chloropyridin-4-yl)-2,6-naphthyridin-1-yl]-2-methylpropane-1,2-diamine [van Eis 2011]; N1-[3-(3-fluoropyridin-4-yl)-2,6-naphthyridin-1-yl]-2-methylpropane-1,2-diamine [van Eis 2011]; 1-methoxypropan-2-yl 2-amino-4-(3,4-dimethoxyphenyl)thiophene-3-carboxylate (0.03 mM, inhibition: 49%) [Titchenell 2013]; 2-amino-4-(3,4-dimethoxyphenyl)thiophene-3-carbonitrile (0.03 mM, inhibition: 87%) [Titchenell 2013]; 2-amino-4-(3,4-dimethoxyphenyl)thiophene-3-carboxylic acid (0.03 mM, inhibition: 65%) [Titchenell 2013]; 2-fluorobenzyl 2-amino-4-(3,4-dimethoxyphenyl)thiophene-3-carboxylate (0.03 mM, inhibition: 100%) [Titchenell 2013]; 2-methoxyethyl 2-amino-4-(3,4-dimethoxyphenyl)thiophene-3-carboxylate (0.03 mM, inhibition: 57%) [Titchenell 2013]; 2-methylbenzyl 2-amino-4-(3,4-dimethoxyphenyl)thiophene-3-carboxylate (0.03 mM, inhibition: 64%) [Titchenell 2013]; 3-cyanobenzyl 2-amino-4-(3,4-dimethoxyphenyl)thiophene-3-carboxylate (0.03 mM, inhibition: 70%) [Titchenell 2013]; 3-methoxybenzyl 2-amino-4-(3,4-dimethoxyphenyl)thiophene-3-carboxylate (0.03 mM, inhibition: 100%) [Titchenell 2013]; 3-methylbenzyl 2-amino-4-(3,4-dimethoxyphenyl)thiophene-3-carboxylate (0.03 mM, inhibition: 67%) [Titchenell 2013]; 4-cyanobenzyl 2-amino-4-(3,4-dimethoxyphenyl)thiophene-3-carboxylate (0.03 mM, inhibition: 10%) [Titchenell 2013]; 4-fluorobenzyl 2-amino-4-(3,4-dimethoxyphenyl)thiophene-3-carboxylate (0.03 mM, inhibition: 2%) [Titchenell 2013]; 4-methylbenzyl 2-amino-4-(3,4-dimethoxyphenyl)thiophene-3-carboxylate (0.03 mM, inhibition: 50%) [Titchenell 2013]
Inhibitors (-) in Homo sapiens: benzyl 2-amino-4-(1,3-benzodioxol-5-yl)thiophene-3-carboxylate (0.03 mM, inhibition: 85%) [Titchenell 2013]; benzyl 2-amino-4-(2-fluoro-4-methoxyphenyl)thiophene-3-carboxylate (0.03 mM, inhibition: 78%) [Titchenell 2013]; benzyl 2-amino-4-(2-fluorophenyl)thiophene-3-carboxylate (0.03 mM, inhibition: 57%) [Titchenell 2013]; benzyl 2-amino-4-(3,4-dimethoxyphenyl)thiophene-3-carboxylate (0.03 mM, inhibition: 100%) [Titchenell 2013]; benzyl 2-amino-4-(3-cyanophenyl)thiophene-3-carboxylate (0.03 mM, inhibition: 25%) [Titchenell 2013]; benzyl 2-amino-4-(3-fluorophenyl)thiophene-3-carboxylate (0.03 mM, inhibition: 53%) [Titchenell 2013]; benzyl 2-amino-4-(3-methoxyphenyl)thiophene-3-carboxylate (0.03 mM, inhibition: 57%) [Titchenell 2013]; benzyl 2-amino-4-(3-methylphenyl)thiophene-3-carboxylate (0.03 mM, inhibition: 68%) [Titchenell 2013]; benzyl 2-amino-4-(4-methoxyphenyl)thiophene-3-carboxylate (0.03 mM, inhibition: 86%) [Titchenell 2013]; benzyl 2-amino-4-(4-methylphenyl)thiophene-3-carboxylate (0.03 mM, inhibition: 60%) [Titchenell 2013]; benzyl 2-amino-4-[3-(trifluoromethyl)phenyl]thiophene-3-carboxylate (0.03 mM, inhibition: 29%) [Titchenell 2013]; benzyl 2-amino-4-[4-(trifluoromethyl)phenyl]thiophene-3-carboxylate (0.03 mM, inhibition: 21%) [Titchenell 2013]; ethyl 2-(carbamoylamino)-4-(3,4-dimethoxyphenyl)thiophene-3-carboxylate (0.03 mM, inhibition: 14%) [Titchenell 2013]; ethyl 2-amino-4-(1,3-benzodioxol-5-yl)thiophene-3-carboxylate (0.03 mM, inhibition: 100%) [Titchenell 2013]; ethyl 2-amino-4-(2-fluoro-4-methoxyphenyl)thiophene-3-carboxylate (0.03 mM, inhibition: 100%) [Titchenell 2013]; ethyl 2-amino-4-(2-fluorophenyl)thiophene-3-carboxylate (0.03 mM, inhibition: 62%) [Titchenell 2013]; ethyl 2-amino-4-(3,4-dimethoxyphenyl)thiophene-3-carboxylate (0.03 mM, inhibition: 100%) [Titchenell 2013]; ethyl 2-amino-4-(3-cyanophenyl)thiophene-3-carboxylate (0.03 mM, inhibition: 32%) [Titchenell 2013]; ethyl 2-amino-4-(3-fluoro-4-methoxyphenyl)thiophene-3-carboxylate (0.03 mM, inhibition: 100%) [Titchenell 2013]; ethyl 2-amino-4-(3-fluorophenyl)thiophene-3-carboxylate (0.03 mM, inhibition: 38%) [Titchenell 2013]; ethyl 2-amino-4-(3-methoxyphenyl)thiophene-3-carboxylate (0.03 mM, inhibition: 82%) [Titchenell 2013]; ethyl 2-amino-4-(3-methylphenyl)thiophene-3-carboxylate (0.03 mM, inhibition: 77%) [Titchenell 2013]; ethyl 2-amino-4-(4-aminophenyl)thiophene-3-carboxylate (0.03 mM, inhibition: 100%) [Titchenell 2013]; ethyl 2-amino-4-(4-methoxyphenyl)thiophene-3-carboxylate (0.03 mM, inhibition: 100%) [Titchenell 2013]
Inhibitors (-) in Homo sapiens: ethyl 2-amino-4-(4-methylphenyl)thiophene-3-carboxylate (0.03 mM, inhibition: 80%) [Titchenell 2013]; ethyl 2-amino-4-[3-(trifluoromethyl)phenyl]thiophene-3-carboxylate (0.03 mM, inhibition: 16%; 0.03 mM, inhibition: 30%) [Titchenell 2013]; ethyl 2-amino-4-[4-(dimethylamino)phenyl]thiophene-3-carboxylate (0.03 mM, inhibition: 100%) [Titchenell 2013]; ethyl 4-(3,4-dimethoxyphenyl)-2-(dimethylamino)thiophene-3-carboxylate (0.03 mM, inhibition: 60%) [Titchenell 2013]; ethyl 4-(3,4-dimethoxyphenyl)-2-(methylamino)thiophene-3-carboxylate (0.03 mM, inhibition: 32%) [Titchenell 2013]; ethyl 4-(3,4-dimethoxyphenyl)thiophene-3-carboxylate (0.03 mM, inhibition: 3%) [Titchenell 2013]; phenyl 2-amino-4-(3,4-dimethoxyphenyl)thiophene-3-carboxylate (0.03 mM, inhibition: 48%) [Titchenell 2013]; propan-2-yl 2-amino-4-(3,4-dimethoxyphenyl)thiophene-3-carboxylate (0.03 mM, inhibition: 100%) [Titchenell 2013]; pyridin-4-ylmethyl 2-amino-4-(3,4-dimethoxyphenyl)thiophene-3-carboxylate (0.03 mM, inhibition: 53%) [Titchenell 2013]; [2-amino-4-(3,4-dimethoxyphenyl)thiophen-3-yl][(benzylamino)oxy]methanone (0.03 mM, inhibition: 43%) [Titchenell 2013]; [2-amino-4-(3,4-dimethoxyphenyl)thiophen-3-yl][(ethylamino)oxy]methanone (0.03 mM, inhibition: 50%) [Titchenell 2013]; [2-amino-4-(3,4-dimethoxyphenyl)thiophen-3-yl]{[(2-methoxyethyl)amino]oxy}methanone (0.03 mM, inhibition: 55%) [Titchenell 2013]; [2-amino-4-(3,4-dimethoxyphenyl)thiophen-3-yl]{[(pyridin-4-ylmethyl)amino]oxy}methanone (0.03 mM, inhibition: 3%) [Titchenell 2013]; {3-[5-amino-4-(ethoxycarbonyl)thiophen-3-yl]phenyl}carbamate (0.03 mM, inhibition: 89%) [Titchenell 2013]; bisindolylmaleimide I [Lee 2011]; Gö 6983 [Lee 2011]; staurosporine [Van Wandelen 2013]; Go-6983 (isoform PKCalpha-specific inhibitor) [Meng 2016]; Goe6983 [Lee 2016]; Goe6976 [Pavlovic 2014]; bisindolylmaleimide I (highly selective PKCalpha inhibitor) [Ninsontia 2017]; Goe-6983 [Meng 2019a]; (2R)-2-[(2S)-4-[5-chloro-6-(1H-pyrazolo[3,4-b]pyridin-3-yl)pyridin-2-yl]piperazin-2-yl]-3-methylbutan-2-ol [Katoh 2017]; 1-[3-chloro-6-(1,4-diazepan-1-yl)pyridin-2-yl]-7-ethoxy-1,3-dihydro-2H-imidazo[4,5-b]pyridin-2-one [Katoh 2017]; 15-chloro-11-methyl-8,9,10,11-tetrahydro-7H-16,12-(azeno)-6-oxa-2,3,11,16a-tetraazacyclotetradeca[1,2,3-cd]inden-1(2H)-one [Katoh 2017]; 2-(2-oxo-2,3-dihydro-1H-imidazo[4,5-b]pyridin-1-yl)-6-(2-phenylpiperazin-1-yl)pyridine-3-carbonitrile [Katoh 2017]; GF109203X [Holmgren 2016]
Ki in Homo sapiens: Ki values of the pseudosubstrates in nano- to micromolar range [Kemp 1991]; 0.000029 mM for N-(6,6-dimethyl-5-([(3S,8aS)-3-methylhexahydropyrrolo[1,2-a]pyrazin-2(1H)-yl]carbonyl)-1,4,5,6-tetrahydropyrrolo[3,4-c]pyrazol-3-yl)pyridine-2-carboxamide (pH and temperature not specified in the publication) [Li 2011]; 0.000046 mM for N-(5-([(3S,8aS)-3-ethylhexahydropyrrolo[1,2-a]pyrazin-2(1H)-yl]carbonyl)-6,6-dimethyl-1,4,5,6-tetrahydropyrrolo[3,4-c]pyrazol-3-yl)pyridine-2-carboxamide (pH and temperature not specified in the publication) [Li 2011]; 0.000062 mM for N-(6-ethyl-6-methyl-5-([(3S,8aS)-3-methylhexahydropyrrolo[1,2-a]pyrazin-2(1H)-yl]carbonyl)-1,4,5,6-tetrahydropyrrolo[3,4-c]pyrazol-3-yl)pyridine-2-carboxamide (pH and temperature not specified in the publication) [Li 2011]; 0.000092 mM for N-(6,6-dimethyl-5-([(3S,8aR)-3-methylhexahydropyrrolo[1,2-a]pyrazin-2(1H)-yl]carbonyl)-1,4,5,6-tetrahydropyrrolo[3,4-c]pyrazol-3-yl)pyridine-2-carboxamide (pH and temperature not specified in the publication) [Li 2011]; 0.000109 mM for N-(5-([(3S,7S,8aS)-7-fluoro-3-methylhexahydropyrrolo[1,2-a]pyrazin-2(1H)-yl]carbonyl)-6,6-dimethyl-1,4,5,6-tetrahydropyrrolo[3,4-c]pyrazol-3-yl)pyridine-2-carboxamide (pH and temperature not specified in the publication) [Li 2011]; 0.000125 mM for N-(5-([(8aS)-3,3-dimethylhexahydropyrrolo[1,2-a]pyrazin-2(1H)-yl]carbonyl)-6,6-dimethyl-1,4,5,6-tetrahydropyrrolo[3,4-c]pyrazol-3-yl)pyridine-2-carboxamide (pH and temperature not specified in the publication) [Li 2011]; 0.000131 mM for N-[5-(hexahydropyrrolo[1,2-a]pyrazin-2(1H)-ylcarbonyl)-6,6-dimethyl-1,4,5,6-tetrahydropyrrolo[3,4-c]pyrazol-3-yl]benzamide (pH and temperature not specified in the publication) [Li 2011]; 0.000189 mM for N-(5-([(2S)-2-benzyl-4-methylpiperazin-1-yl]carbonyl)-6,6-dimethyl-1,4,5,6-tetrahydropyrrolo[3,4-c]pyrazol-3-yl)benzamide (pH and temperature not specified in the publication) [Li 2011]; 0.000338 mM for N-(5'-([(3S,8aS)-3-methylhexahydropyrrolo[1,2-a]pyrazin-2(1H)-yl]carbonyl)-4',5'-dihydro-1'H-spiro[cyclopropane-1,6'-pyrrolo[3,4-c]pyrazol]-3'-yl)pyridine-2-carboxamide (pH and temperature not specified in the publication) [Li 2011]; 0.000541 mM for N-(5-([(2S)-2-benzyl-4-methylpiperazin-1-yl]carbonyl)-6,6-dimethyl-1,4,5,6-tetrahydropyrrolo[3,4-c]pyrazol-3-yl)-3-phenoxybenzamide (pH and temperature not specified in the publication) [Li 2011]; 0.000541 mM for N-(6,6-dimethyl-5-[(4-methylpiperazin-1-yl)carbonyl]-1,4,5,6-tetrahydropyrrolo[3,4-c]pyrazol-3-yl)benzamide (pH and temperature not specified in the publication) [Li 2011]
Ki in Homo sapiens: 0.01 mM for N-(5-([(3S,8aS)-7,7-difluoro-3-methylhexahydropyrrolo[1,2-a]pyrazin-2(1H)-yl]carbonyl)-6,6-dimethyl-1,4,5,6-tetrahydropyrrolo[3,4-c]pyrazol-3-yl)pyridine-2-carboxamide (pH and temperature not specified in the publication) [Li 2011]
IC50 in Homo sapiens: 0.007 mM for 1,1'-(1,10-decanediyl)bis[4-amino-2-methyl quinolinium] diiodide (pH 7.4) [Abeywickrama 2006]; 0.014 mM for 1,1'-(1,10-decanediyl)bis[2-amino-1-methylbenzimidazolium] diiodide (pH 7.4) [Abeywickrama 2006]; 0.016 mM for propidiumiodide (pH 7.4) [Abeywickrama 2006]; 0.017 mM for 1,1'-(1,10-decanediyl)bis[2-methylbenzothiazolium] diiodide (pH 7.4) [Abeywickrama 2006]; 0.022 mM for 1,1'-(1,10-decanediyl)bis[2-methylquinolinium] diiodide (pH 7.4) [Abeywickrama 2006]; 0.029 mM for 1,1'-(1,10-decanediyl)bis[4-N,N,dimethylaminoquinolinium] diiodide (pH 7.4) [Abeywickrama 2006]; 0.03 mM for 1,1'-(1,10-decanediyl)bis[4-aminoquinolinium] diiodide (pH 7.4) [Abeywickrama 2006]; 0.03 mM for 1,6-bis[N-(1-methylquinolinium-2-methyl)amino]-hexane diiodide (pH 7.4) [Abeywickrama 2006]; 0.03 mM for 1,1'-(1,10-decanediyl)bis[1-amino isoquinolinium] diiodide (pH 7.4) [Abeywickrama 2006]; 0.036 mM for 1,1'-(1,10-decanediyl)bis[2-methylbenzoxazolium] diiodide (pH 7.4) [Abeywickrama 2006]; 0.048 mM for safranine O (pH 7.4) [Abeywickrama 2006]; 0.072 mM for 1,1'-(1,10-decanediyl)bis[quinolinium] diiodide (pH 7.4) [Abeywickrama 2006]; 0.094 mM for N-cyclohexa-1,3-dien-1-yl-N,N,N',N',N'-pentaphenyldecane-1,10-diaminium (pH 7.4) [Abeywickrama 2006]; 0.112 mM for 1,1'-decane-1,10-diylbis(4-aminopyridinium) diiodide (pH 7.4) [Abeywickrama 2006]; 0.117 mM for 4-amino-1-decyl-2-methylquinolinium iodide (pH 7.4) [Abeywickrama 2006]; 0.231 mM for 1,1'-decane-1,10-diylbis[4-(dimethylamino)pyridinium] (pH 7.4) [Abeywickrama 2006]; 0.25 mM for N,N,N,N',N',N'-hexaethyldecane-1,10-diaminium (pH 7.4) [Abeywickrama 2006]; 3.59 mM for 4-amino-1,2-dimethylquinolinium (pH 7.4) [Abeywickrama 2006]; 0.000008 mM for Ro-31-8425 (pH 7.3, 25°C) [Toita 2012]; 0.000002 mM for (2R)-N1-[3-(pyridin-4-yl)-2,6-naphthyridin-1-yl]propane-1,2-diamine (pH and temperature not specified in the publication) [van Eis 2011]; 0.000004 mM for 1-(1,4-diazepan-1-yl)-3-(pyridin-4-yl)-2,6-naphthyridine (pH and temperature not specified in the publication) [van Eis 2011]; 0.000005 mM for (2R)-N1-[3-(pyridin-4-yl)-2,6-naphthyridin-1-yl]propane-1,2-diamine (pH and temperature not specified in the publication) [van Eis 2011]; 0.000005 mM for N-[3-(pyridin-4-yl)-2,6-naphthyridin-1-yl]ethane-1,2-diamine (pH and temperature not specified in the publication) [van Eis 2011]; 0.000006 mM for 1-(piperazin-1-yl)-3-(pyridin-4-yl)-2,6-naphthyridine (pH and temperature not specified in the publication) [van Eis 2011]
IC50 in Homo sapiens: 0.000007 mM for 1-(1,4-diazepan-1-yl)-3-(pyridin-4-yl)-2,6-naphthyridine (pH and temperature not specified in the publication) [van Eis 2011]; 0.000008 mM for (2R)-N1-[3-(pyridin-4-yl)-2,6-naphthyridin-1-yl]propane-1,2-diamine (pH and temperature not specified in the publication) [van Eis 2011]; 0.000008 mM for 1-(piperazin-1-yl)-3-(pyridin-4-yl)-2,6-naphthyridine (pH and temperature not specified in the publication) [van Eis 2011]; 0.000008 mM for 1-[3-(pyridin-4-yl)-2,6-naphthyridin-1-yl]piperidin-3-amine (pH and temperature not specified in the publication) [van Eis 2011]; 0.000009 mM for 2-methyl-N1-[3-(pyridin-4-yl)-2,6-naphthyridin-1-yl]propane-1,2-diamine (pH and temperature not specified in the publication) [van Eis 2011]; 0.00001 mM for N-[3-(pyridin-4-yl)-2,6-naphthyridin-1-yl]propane-1,3-diamine (pH and temperature not specified in the publication) [van Eis 2011]; 0.000013 mM for 1-[3-(pyridin-4-yl)-2,6-naphthyridin-1-yl]piperidin-3-amine (pH and temperature not specified in the publication) [van Eis 2011]; 0.000013 mM for N-[3-(pyridin-4-yl)-2,6-naphthyridin-1-yl]propane-1,3-diamine (pH and temperature not specified in the publication) [van Eis 2011]; 0.000015 mM for N1-[3-(3-chloropyridin-4-yl)-2,6-naphthyridin-1-yl]-2-methylpropane-1,2-diamine (pH and temperature not specified in the publication) [van Eis 2011]; 0.000018 mM for 2-methyl-N1-[3-(pyridin-4-yl)-2,6-naphthyridin-1-yl]propane-1,2-diamine (pH and temperature not specified in the publication) [van Eis 2011]; 0.000018 mM for N1-[3-(3-fluoropyridin-4-yl)-2,6-naphthyridin-1-yl]-2-methylpropane-1,2-diamine (pH and temperature not specified in the publication) [van Eis 2011]; 0.00002 mM for N-[3-(pyridin-4-yl)-2,6-naphthyridin-1-yl]ethane-1,2-diamine (pH and temperature not specified in the publication) [van Eis 2011]; 0.000024 mM for N-methyl-N-[3-(pyridin-4-yl)-2,6-naphthyridin-1-yl]ethane-1,2-diamine (pH and temperature not specified in the publication) [van Eis 2011]; 0.000027 mM for N-[2-(pyridin-4-yl)pyrido[3,4-d]pyrimidin-4-yl]ethane-1,2-diamine (pH and temperature not specified in the publication) [van Eis 2011]; 0.000031 mM for 1-(piperazin-1-yl)-3-(pyridin-4-yl)-2,6-naphthyridine (pH and temperature not specified in the publication) [van Eis 2011]; 0.000034 mM for N-methyl-N-[3-(pyridin-4-yl)-2,6-naphthyridin-1-yl]ethane-1,2-diamine (pH and temperature not specified in the publication) [van Eis 2011]; 0.000038 mM for N-[2-(pyridin-4-yl)pyrido[3,4-d]pyrimidin-4-yl]ethane-1,2-diamine (pH and temperature not specified in the publication) [van Eis 2011]
IC50 in Homo sapiens: 0.000044 mM for 2-methyl-N1-[3-(pyridin-4-yl)-2,6-naphthyridin-1-yl]propane-1,2-diamine (pH and temperature not specified in the publication) [van Eis 2011]; 0.000044 mM for N-[7-(pyridin-4-yl)isoquinolin-5-yl]ethane-1,2-diamine (pH and temperature not specified in the publication) [van Eis 2011]; 0.000047 mM for N1-[3-(3-chloropyridin-4-yl)-2,6-naphthyridin-1-yl]-2-methylpropane-1,2-diamine (pH and temperature not specified in the publication) [van Eis 2011]; 0.000052 mM for 2-methyl-N1-[3-(3-methylpyridin-4-yl)-2,6-naphthyridin-1-yl]propane-1,2-diamine (pH and temperature not specified in the publication) [van Eis 2011]; 0.000053 mM for N-[3-(pyridin-4-yl)-2,6-naphthyridin-1-yl]propane-1,3-diamine (pH and temperature not specified in the publication) [van Eis 2011]; 0.000054 mM for N-[7-(pyridin-4-yl)isoquinolin-5-yl]ethane-1,2-diamine (pH and temperature not specified in the publication) [van Eis 2011]; 0.000055 mM for (2R)-N1-[3-(pyridin-4-yl)-2,6-naphthyridin-1-yl]propane-1,2-diamine (pH and temperature not specified in the publication) [van Eis 2011]; 0.00006 mM for N1-[3-(2-aminopyridin-4-yl)-2,6-naphthyridin-1-yl]-2-methylpropane-1,2-diamine (pH and temperature not specified in the publication) [van Eis 2011]; 0.000062 mM for N1-[3-(3-fluoropyridin-4-yl)-2,6-naphthyridin-1-yl]-2-methylpropane-1,2-diamine (pH and temperature not specified in the publication) [van Eis 2011]; 0.000063 mM for 1-(1,4-diazepan-1-yl)-3-(pyridin-4-yl)-2,6-naphthyridine (pH and temperature not specified in the publication) [van Eis 2011]; 0.000077 mM for 1-(1,4-diazepan-1-yl)-3-(pyridin-4-yl)-2,6-naphthyridine (pH and temperature not specified in the publication) [van Eis 2011]; 0.000077 mM for N-[3-(pyridin-4-yl)-2,6-naphthyridin-1-yl]ethane-1,2-diamine (pH and temperature not specified in the publication) [van Eis 2011]; 0.000079 mM for N-methyl-N'-[3-(pyridin-4-yl)-2,6-naphthyridin-1-yl]ethane-1,2-diamine (pH and temperature not specified in the publication) [van Eis 2011]; 0.000081 mM for 2-([3-(pyridin-4-yl)-2,6-naphthyridin-1-yl]amino)ethanol (pH and temperature not specified in the publication) [van Eis 2011]; 0.000082 mM for 2-([3-(pyridin-4-yl)-2,6-naphthyridin-1-yl]oxy)ethanamine (pH and temperature not specified in the publication) [van Eis 2011]; 0.000093 mM for N-methyl-N'-[3-(pyridin-4-yl)-2,6-naphthyridin-1-yl]ethane-1,2-diamine (pH and temperature not specified in the publication) [van Eis 2011]; 0.000093 mM for N1-[3-(3-chloropyridin-4-yl)-2,6-naphthyridin-1-yl]-2-methylpropane-1,2-diamine (pH and temperature not specified in the publication) [van Eis 2011]
IC50 in Homo sapiens: 0.000097 mM for N-[3-(pyridin-4-yl)-2,6-naphthyridin-1-yl]propane-1,3-diamine (pH and temperature not specified in the publication) [van Eis 2011]; 0.000102 mM for N-[2-(pyridin-4-yl)pyrido[3,4-d]pyrimidin-4-yl]ethane-1,2-diamine (pH and temperature not specified in the publication) [van Eis 2011]; 0.000109 mM for 1-(piperazin-1-yl)-3-(pyridin-4-yl)-2,6-naphthyridine (pH and temperature not specified in the publication) [van Eis 2011]; 0.00012 mM for 2-([3-(pyridin-4-yl)-2,6-naphthyridin-1-yl]oxy)ethanamine (pH and temperature not specified in the publication) [van Eis 2011]; 0.000124 mM for N1-[3-(3-fluoropyridin-4-yl)-2,6-naphthyridin-1-yl]-2-methylpropane-1,2-diamine (pH and temperature not specified in the publication) [van Eis 2011]; 0.000132 mM for 1-[3-(pyridin-4-yl)-2,6-naphthyridin-1-yl]piperidin-3-amine (pH and temperature not specified in the publication) [van Eis 2011]; 0.000133 mM for 2-methyl-N1-[3-(3-methylpyridin-4-yl)-2,6-naphthyridin-1-yl]propane-1,2-diamine (pH and temperature not specified in the publication) [van Eis 2011]; 0.00014 mM for N1-[3-(3-fluoropyridin-4-yl)-2,6-naphthyridin-1-yl]-2-methylpropane-1,2-diamine (pH and temperature not specified in the publication) [van Eis 2011]; 0.000141 mM for 2-methyl-N1-[3-(pyridin-4-yl)-2,6-naphthyridin-1-yl]propane-1,2-diamine (pH and temperature not specified in the publication) [van Eis 2011]; 0.000147 mM for N1-[3-(2-aminopyridin-4-yl)-2,6-naphthyridin-1-yl]-2-methylpropane-1,2-diamine (pH and temperature not specified in the publication) [van Eis 2011]; 0.000157 mM for N-[7-(pyridin-4-yl)isoquinolin-5-yl]ethane-1,2-diamine (pH and temperature not specified in the publication) [van Eis 2011]; 0.000188 mM for 2-([3-(pyridin-4-yl)-2,6-naphthyridin-1-yl]amino)ethanol (pH and temperature not specified in the publication) [van Eis 2011]; 0.000214 mM for 1-[3-(pyridin-4-yl)-2,6-naphthyridin-1-yl]piperidin-3-amine (pH and temperature not specified in the publication) [van Eis 2011]; 0.000221 mM for N1-[3-(3-chloropyridin-4-yl)-2,6-naphthyridin-1-yl]-2-methylpropane-1,2-diamine (pH and temperature not specified in the publication) [van Eis 2011]; 0.000254 mM for N-methyl-N'-[3-(pyridin-4-yl)-2,6-naphthyridin-1-yl]ethane-1,2-diamine (pH and temperature not specified in the publication) [van Eis 2011]; 0.000294 mM for N1-[3-(2-aminopyridin-4-yl)-2,6-naphthyridin-1-yl]-2-methylpropane-1,2-diamine (pH and temperature not specified in the publication) [van Eis 2011]; 0.00035 mM for N-methyl-N-[3-(pyridin-4-yl)-2,6-naphthyridin-1-yl]ethane-1,2-diamine (pH and temperature not specified in the publication) [van Eis 2011]
IC50 in Homo sapiens: 0.000355 mM for N-[7-(pyridin-4-yl)isoquinolin-5-yl]ethane-1,2-diamine (pH and temperature not specified in the publication) [van Eis 2011]; 0.000371 mM for N-methyl-N-[3-(pyridin-4-yl)-2,6-naphthyridin-1-yl]ethane-1,2-diamine (pH and temperature not specified in the publication) [van Eis 2011]; 0.000378 mM for (2R)-N1-[3-(pyridin-4-yl)-2,6-naphthyridin-1-yl]propane-1,2-diamine (pH and temperature not specified in the publication) [van Eis 2011]; 0.000378 mM for N1-[3-(2-aminopyridin-4-yl)-2,6-naphthyridin-1-yl]-2-methylpropane-1,2-diamine (pH and temperature not specified in the publication) [van Eis 2011]; 0.000386 mM for 2-methyl-N1-[3-(3-methylpyridin-4-yl)-2,6-naphthyridin-1-yl]propane-1,2-diamine (pH and temperature not specified in the publication) [van Eis 2011]; 0.000401 mM for N-[7-(pyridin-4-yl)-1,6-naphthyridin-5-yl]ethane-1,2-diamine (pH and temperature not specified in the publication) [van Eis 2011]; 0.000403 mM for 3-phenyl-N1-[3-(pyridin-4-yl)-2,6-naphthyridin-1-yl]propane-1,2-diamine (pH and temperature not specified in the publication) [van Eis 2011]; 0.000433 mM for 1-(1,4-diazepan-1-yl)-3-(pyridin-4-yl)-2,6-naphthyridine (pH and temperature not specified in the publication) [van Eis 2011]; 0.000452 mM for 3-phenyl-N1-[3-(pyridin-4-yl)-2,6-naphthyridin-1-yl]propane-1,2-diamine (pH and temperature not specified in the publication) [van Eis 2011]; 0.000496 mM for N1-[3-(2-aminopyridin-4-yl)-2,6-naphthyridin-1-yl]-2-methylpropane-1,2-diamine (pH and temperature not specified in the publication) [van Eis 2011]; 0.000635 mM for 2-([3-(pyridin-4-yl)-2,6-naphthyridin-1-yl]amino)ethanol (pH and temperature not specified in the publication) [van Eis 2011]; 0.000661 mM for 1-(1,4-diazepan-1-yl)-3-(pyridin-4-yl)-2,6-naphthyridine (pH and temperature not specified in the publication) [van Eis 2011]; 0.000676 mM for N-[3-(pyridin-4-yl)-2,6-naphthyridin-1-yl]propane-1,3-diamine (pH and temperature not specified in the publication) [van Eis 2011]; 0.000703 mM for 2-([3-(pyridin-4-yl)-2,6-naphthyridin-1-yl]oxy)ethanamine (pH and temperature not specified in the publication) [van Eis 2011]; 0.000735 mM for 4-[3-(pyridin-4-yl)-2,6-naphthyridin-1-yl]piperazin-2-one (pH and temperature not specified in the publication) [van Eis 2011]; 0.000738 mM for 2-methyl-N1-[3-(3-methylpyridin-4-yl)-2,6-naphthyridin-1-yl]propane-1,2-diamine (pH and temperature not specified in the publication) [van Eis 2011]; 0.000743 mM for 2-([3-(pyridin-4-yl)-2,6-naphthyridin-1-yl]amino)ethanol (pH and temperature not specified in the publication) [van Eis 2011]
IC50 in Homo sapiens: 0.000743 mM for N-[3-(pyridin-4-yl)isoquinolin-1-yl]ethane-1,2-diamine (pH and temperature not specified in the publication) [van Eis 2011]; 0.000771 mM for 1-[3-(pyridin-4-yl)-2,6-naphthyridin-1-yl]piperidin-3-amine (pH and temperature not specified in the publication) [van Eis 2011]; 0.000779 mM for N-[3-(pyridin-4-yl)-2,6-naphthyridin-1-yl]propane-1,3-diamine (pH and temperature not specified in the publication) [van Eis 2011]; 0.000802 mM for 4-[3-(pyridin-4-yl)-2,6-naphthyridin-1-yl]piperazin-2-one (pH and temperature not specified in the publication) [van Eis 2011]; 0.000818 mM for 3-phenyl-N1-[3-(pyridin-4-yl)-2,6-naphthyridin-1-yl]propane-1,2-diamine (pH and temperature not specified in the publication) [van Eis 2011]; 0.000823 mM for 1-(piperazin-1-yl)-3-(pyridin-4-yl)-2,6-naphthyridine (pH and temperature not specified in the publication) [van Eis 2011]; 0.000829 mM for (2R)-N1-[3-(pyridin-4-yl)-2,6-naphthyridin-1-yl]propane-1,2-diamine (pH and temperature not specified in the publication) [van Eis 2011]; 0.000859 mM for N-[3-(pyridin-4-yl)-2,6-naphthyridin-1-yl]ethane-1,2-diamine (pH and temperature not specified in the publication) [van Eis 2011]; 0.000862 mM for N1-(3-[2-(propan-2-ylamino)pyridin-4-yl]-2,6-naphthyridin-1-yl)-2-methylpropane-1,2-diamine (pH and temperature not specified in the publication) [van Eis 2011]; 0.000865 mM for 1-[3-(pyridin-4-yl)-2,6-naphthyridin-1-yl]piperidin-3-amine (pH and temperature not specified in the publication) [van Eis 2011]; 0.000877 mM for N-[3-(pyridin-4-yl)isoquinolin-1-yl]ethane-1,2-diamine (pH and temperature not specified in the publication) [van Eis 2011]; 0.0009 mM for N-[3-(pyridin-4-yl)-2,6-naphthyridin-1-yl]ethane-1,2-diamine (pH and temperature not specified in the publication) [van Eis 2011]; 0.000929 mM for N-[7-(pyridin-4-yl)-1,6-naphthyridin-5-yl]ethane-1,2-diamine (pH and temperature not specified in the publication) [van Eis 2011]; 0.000932 mM for 3-phenyl-N1-[3-(pyridin-4-yl)-2,6-naphthyridin-1-yl]propane-1,2-diamine (pH and temperature not specified in the publication) [van Eis 2011]; 0.000942 mM for 2-methyl-N1-[3-(pyridin-4-yl)-2,6-naphthyridin-1-yl]propane-1,2-diamine (pH and temperature not specified in the publication) [van Eis 2011]; 0.000948 mM for 2-([3-(pyridin-4-yl)-2,6-naphthyridin-1-yl]oxy)ethanamine (pH and temperature not specified in the publication) [van Eis 2011]; 0.000961 mM for N1-(3-[2-(propan-2-ylamino)pyridin-4-yl]-2,6-naphthyridin-1-yl)-2-methylpropane-1,2-diamine (value higher than, pH and temperature not specified in the publication) [van Eis 2011]
IC50 in Homo sapiens: 0.000967 mM for 2-methyl-N1-[3-(pyridin-4-yl)-2,6-naphthyridin-1-yl]propane-1,2-diamine (pH and temperature not specified in the publication) [van Eis 2011]; 0.000997 mM for N-methyl-N'-[3-(pyridin-4-yl)-2,6-naphthyridin-1-yl]ethane-1,2-diamine (pH and temperature not specified in the publication) [van Eis 2011]; 0.001 mM for 3-phenyl-N1-[3-(pyridin-4-yl)-2,6-naphthyridin-1-yl]propane-1,2-diamine (pH and temperature not specified in the publication) [van Eis 2011]; 0.001 mM for N-[2-(pyridin-4-yl)pyrido[3,4-d]pyrimidin-4-yl]ethane-1,2-diamine (pH and temperature not specified in the publication) [van Eis 2011]; 0.001 mM for N-[3-(pyridin-4-yl)isoquinolin-1-yl]ethane-1,2-diamine (pH and temperature not specified in the publication) [van Eis 2011]; 0.001 mM for N-[7-(pyridin-4-yl)-1,6-naphthyridin-5-yl]ethane-1,2-diamine (pH and temperature not specified in the publication) [van Eis 2011]; 0.001 mM for 4-[3-(pyridin-4-yl)-2,6-naphthyridin-1-yl]piperazin-2-one (pH and temperature not specified in the publication) [van Eis 2011]; 0.001 mM for 3-phenyl-N1-[3-(pyridin-4-yl)-2,6-naphthyridin-1-yl]propane-1,2-diamine (value higher than, pH and temperature not specified in the publication) [van Eis 2011]; 0.001 mM for 1-(piperazin-1-yl)-3-(pyridin-4-yl)-2,6-naphthyridine (value higher than, pH and temperature not specified in the publication) [van Eis 2011]; 0.001 mM for N1-[3-(2-aminopyridin-4-yl)-2,6-naphthyridin-1-yl]-2-methylpropane-1,2-diamine (value higher than, pH and temperature not specified in the publication) [van Eis 2011]; 0.001 mM for N-[7-(pyridin-4-yl)isoquinolin-5-yl]ethane-1,2-diamine (value higher than, pH and temperature not specified in the publication) [van Eis 2011]; 0.001 mM for N-[2-(pyridin-4-yl)pyrido[3,4-d]pyrimidin-4-yl]ethane-1,2-diamine (value higher than, pH and temperature not specified in the publication) [van Eis 2011]; 0.001 mM for 2-([3-(pyridin-4-yl)-2,6-naphthyridin-1-yl]oxy)ethanamine (value higher than, pH and temperature not specified in the publication) [van Eis 2011]; 0.001 mM for N-methyl-N-[3-(pyridin-4-yl)-2,6-naphthyridin-1-yl]ethane-1,2-diamine (value higher than, pH and temperature not specified in the publication) [van Eis 2011]; 0.001 mM for N-methyl-N'-[3-(pyridin-4-yl)-2,6-naphthyridin-1-yl]ethane-1,2-diamine (value higher than, pH and temperature not specified in the publication) [van Eis 2011]; 0.001 mM for 2-([3-(pyridin-4-yl)-2,6-naphthyridin-1-yl]amino)ethanol (value higher than, pH and temperature not specified in the publication) [van Eis 2011]
IC50 in Homo sapiens: 0.001 mM for N1-[3-(3-fluoropyridin-4-yl)-2,6-naphthyridin-1-yl]-2-methylpropane-1,2-diamine (value higher than, pH and temperature not specified in the publication) [van Eis 2011]; 0.001 mM for N1-[3-(3-chloropyridin-4-yl)-2,6-naphthyridin-1-yl]-2-methylpropane-1,2-diamine (value higher than, pH and temperature not specified in the publication) [van Eis 2011]; 0.001 mM for 2-methyl-N1-[3-(3-methylpyridin-4-yl)-2,6-naphthyridin-1-yl]propane-1,2-diamine (value higher than, pH and temperature not specified in the publication) [van Eis 2011]; 0.001 mM for N-[3-(pyridin-4-yl)isoquinolin-1-yl]ethane-1,2-diamine (value higher than, pH and temperature not specified in the publication) [van Eis 2011]; 0.001 mM for N-[7-(pyridin-4-yl)-1,6-naphthyridin-5-yl]ethane-1,2-diamine (value higher than, pH and temperature not specified in the publication) [van Eis 2011]; 0.001 mM for 4-[3-(pyridin-4-yl)-2,6-naphthyridin-1-yl]piperazin-2-one (value higher than, pH and temperature not specified in the publication) [van Eis 2011]; 0.001 mM for N1-(3-[2-(propan-2-ylamino)pyridin-4-yl]-2,6-naphthyridin-1-yl)-2-methylpropane-1,2-diamine (value higher than, pH and temperature not specified in the publication) [van Eis 2011]; 0.001 mM for N-[3-(pyridin-4-yl)-2,7-naphthyridin-1-yl]ethane-1,2-diamine (value higher than, pH and temperature not specified in the publication) [van Eis 2011]; 0.001 mM for 2-methyl-N1-[3-(pyridin-3-yl)-2,6-naphthyridin-1-yl]propane-1,2-diamine (value higher than, pH and temperature not specified in the publication) [van Eis 2011]; 0.001 mM for ethyl 2-amino-4-(4-aminophenyl)thiophene-3-carboxylate (pH and temperature not specified in the publication) [Titchenell 2013]; 0.002 mM for ethyl 2-amino-4-(4-methoxyphenyl)thiophene-3-carboxylate (pH and temperature not specified in the publication) [Titchenell 2013]; 0.002 mM for ethyl 2-amino-4-(1,3-benzodioxol-5-yl)thiophene-3-carboxylate (pH and temperature not specified in the publication) [Titchenell 2013]; 0.004 mM for ethyl 2-amino-4-(2-fluoro-4-methoxyphenyl)thiophene-3-carboxylate (pH and temperature not specified in the publication) [Titchenell 2013]; 0.005 mM for 3-methoxybenzyl 2-amino-4-(3,4-dimethoxyphenyl)thiophene-3-carboxylate (pH and temperature not specified in the publication) [Titchenell 2013]; 0.006 mM for propan-2-yl 2-amino-4-(3,4-dimethoxyphenyl)thiophene-3-carboxylate (pH and temperature not specified in the publication) [Titchenell 2013]; 0.006 mM for benzyl 2-amino-4-(3,4-dimethoxyphenyl)thiophene-3-carboxylate (pH and temperature not specified in the publication) [Titchenell 2013]
IC50 in Homo sapiens: 0.0025 mM for Gö 6983 (pH not specified in the publication, 30°C) [Lee 2011]; 0.0075 mM for bisindolylmaleimide I (pH not specified in the publication, 30°C) [Lee 2011]; 0.00023 mM for staurosporine (pH and temperature not specified in the publication) [Van Wandelen 2013]; 0.000000086 mM for 1-[3-chloro-6-(1,4-diazepan-1-yl)pyridin-2-yl]-7-ethoxy-1,3-dihydro-2H-imidazo[4,5-b]pyridin-2-one (pH and temperature not specified in the publication) [Katoh 2017]; 0.00000087 mM for 15-chloro-11-methyl-8,9,10,11-tetrahydro-7H-16,12-(azeno)-6-oxa-2,3,11,16a-tetraazacyclotetradeca[1,2,3-cd]inden-1(2H)-one (pH and temperature not specified in the publication) [Katoh 2017]; 0.0000063 mM for 2-(2-oxo-2,3-dihydro-1H-imidazo[4,5-b]pyridin-1-yl)-6-(2-phenylpiperazin-1-yl)pyridine-3-carbonitrile (pH and temperature not specified in the publication) [Katoh 2017]

References:
[Kemp 1991] Kemp, B.E.; Pearson, R.B.; House, M. Pseudosubstrate-based peptide inhibitors (1991), Methods Enzymol., 201, 287-304.
[Abeywickrama 2006] Abeywickrama, C.; Rotenberg, S.A.; Baker, A.D. Inhibition of protein kinase C by dequalinium analogues: structure-activity studies on head group variations (2006), Bioorg. Med. Chem., 14, 7796-7803.
[Toita 2012] Toita, R.; Mori, T.; Naritomi, Y.; Kang, J.H.; Shiosaki, S.; Niidome, T.; Katayama, Y. Fluorometric detection of protein kinase Calpha activity based on phosphorylation-induced dissociation of a polyion complex (2012), Anal. Biochem., 424, 130-136.
[Li 2011] Li, H.; Hong, Y.; Nukui, S.; Lou, J.; Johnson, S.; Scales, S.; Botrous, I.; Tompkins, E.; Yin, C.; Zhou, R.; He, M.; Jensen, J.; Bouzida, D.; Alton, G.; Lafontaine, J.; Grant, S. Identification of novel pyrrolopyrazoles as protein kinase C beta II inhibitors (2011), Bioorg. Med. Chem. Lett., 21, 584-587.
[van Eis 2011] van Eis, M.J.; Evenou, J.P.; Floersheim, P.; Gaul, C.; Cowan-Jacob, S.W.; Monovich, L.; Rummel, G.; Schuler, W.; Stark, W.; Strauss, A.; von Matt, A.; Vangrevelinghe, E.; Wagner, J.; Soldermann, N. 2,6-Naphthyridines as potent and selective inhibitors of the novel protein kinase C isozymes (2011), Bioorg. Med. Chem. Lett., 21, 7367-7372.
[Titchenell 2013] Titchenell, P.M.; Hollis Showalter, H.D.; Pons, J.F.; Barber, A.J.; Jin, Y.; Antonetti, D.A. Synthesis and structure-activity relationships of 2-amino-3-carboxy-4-phenylthiophenes as novel atypical protein kinase C inhibitors (2013), Bioorg. Med. Chem. Lett., 23, 3034-3038.
[Lee 2011] Lee, A. The role of atypical protein kinase C in CSF-1-dependent Erk activation and proliferation in myeloid progenitors and macrophages (2011), PLoS ONE, 6, e25580.
[Van Wandelen 2013] Van Wandelen, L.; Van Ameijde, J.; Ismail-Ali, A.; Van Ufford, H.; Vijftigschild, L.; Beekman, J.; Martin, N.; Ruijtenbeek, R.; Liskamp, R. Cell-penetrating bisubstrate-based protein kinase C inhibitors (2013), ACS Chem. Biol., 8, 1479-1487.
[Meng 2016] Meng, Z.; Bischof, J.; Ianes, C.; Henne-Bruns, D.; Xu, P.; Knippschild, U. CK1delta kinase activity is modulated by protein kinase C alpha (PKCalpha)-mediated site-specific phosphorylation (2016), Amino Acids, 48, 1185-1197.
[Lee 2016] Lee, Y.H.; Park, J.W.; Bae, Y.S. Regulation of protein kinase CK2 catalytic activity by protein kinase C and phospholipase D2 (2016), Biochimie, 121, 131-139.
[Pavlovic 2014] Pavlovic, Z.; Zhu, L.; Pereira, L.; Singh, R.; Cornel, R.; Bakovic, M. Isoform-specific and protein kinase C-mediated regulation of CTP:phosphoethanolamine cytidylyltransferase phosphorylation (2014), J. Biol. Chem., 289, 9053-9064.
[Ninsontia 2017] Ninsontia, C.; Phiboonchaiyanan, P.P.; Kiratipaiboon, C.; Chanvorachote, P. Zinc suppresses stem cell properties of lung cancer cells through protein kinase C-mediated beta-catenin degradation (2017), Am. J. Physiol. Cell Physiol., 312, C487-C499 .
[Meng 2019a] Meng, Z.; B hm, T.; Xu, P.; Henne-Bruns, D.; Peifer, C.; Witt, L.; Knippschild, U.; Bischof, J. Kinase activity of casein kinase 1 delta (CK1delta)is modulated by protein kinase C alpha (PKCalpha) by site-specific phosphorylation within the kinase domain of CK1delta (2019), Biochim. Biophys. Acta, 1867, 710-721 .
[Katoh 2017] Katoh, T.; Tomata, Y.; Setoh, M.; Sasaki, S.; Takai, T.; Yoshitomi, Y.; Yukawa, T.; Nakagawa, H.; Fukumoto, S.; Tsukamoto, T.; Nakada, Y. Practical application of 3-substituted-2,6-difluoropyridines in drug discovery Facile synthesis of novel protein kinase C theta inhibitors (2017), Bioorg. Med. Chem. Lett., 27, 2497-2501 .
[Holmgren 2016] Holmgren, C.; Cornmark, L.; Lonne, G.K.; Masoumi, K.C.; Larsson, C. Molecular characterization of protein kinase C delta (PKCdelta)-Smac interactions (2016), BMC Biochem., 17, 11 .